Representative scheme about the role of MAPKs in cancer cells and Leishmania‐infected cells
Exploring the Role of the MAPK Signalling Pathway in Dog Immunity: From Cancer to Parasitic Diseases. Francini Neves Ribeiro, et al. Parasite Immunol. 2026 May 18;48(NA). PMC13181708, F1

Representative scheme about the role of MAPKs in cancer cells and Leishmania‐infected cells. In dogs' cancer cells, mutation of the BRAF gene results in constitutive phosphorylation of this MAPK pathway, causing proliferation and survival of these cells (left). During Leishmania infection in mice, there is phosphorylation of the RAF–MEK–ERK pathway, contributing to the internalization and persistence of the parasite in the host cell (right). RAS, rat sarcoma virus; BRAF, B‐Raf proto‐oncogene, serine/threonine kinase; RAF, rapidly accelerated fibrosarcoma; MEK, mitogen‐activated protein kinase kinase; ERK, extracellular signal‐regulated kinase
